EC 5.3.1.1: triose-phosphate isomerase (BRENDA) (part 4 of 10)
Reaction: D-glyceraldehyde 3-phosphate = glycerone phosphate

Protein in Trypanosoma cruzi: studied in [Ostoa-Saloma 1997, Chanez-Cardenas 2005, Olivares-Illana 2006, Zomosa-Signoret 2007, Gayosso-De-Lucio 2009, Alvarez 2010, Garcia-Torres 2011, Aguilera 2016]; P52270 [Gao 1999, Tellez-Valencia 2004, Zarate-Perez 2009, Wierenga 2010, Rodriguez-Bolanos 2016, Diaz-Mazariegos 2018, Guzman-Luna 2017]
Natural substrates and products in Trypanosoma cruzi: D-Glyceraldehyde 3-phosphate -> Glycerone phosphate [Zarate-Perez 2009]; D-Glyceraldehyde 3-phosphate <=> Glycerone phosphate [Garcia-Torres 2011]
Substrates and products in Trypanosoma cruzi: D-Glyceraldehyde 3-phosphate -> Glycerone phosphate [Ostoa-Saloma 1997]; D-glyceraldehyde 3-phosphate -> dihydroxyacetone phosphate [Zomosa-Signoret 2007, Alvarez 2010]; D-glyceraldehyde 3-phosphate <=> dihydroxyacetone phosphate [Wierenga 2010]; D-glyceraldehyde 3-phosphate -> dihydroxyacetone 3-phosphate [Rodriguez-Bolanos 2016]
Inhibitors (-) in Trypanosoma cruzi: methyl methanethiosulfonate (the sensitivity of enzyme from Trypanosoma cruzi is about 40times higher than that of Trypanosoma brucei and 200times higher than that of Leishmania mexicana) [Ostoa-Saloma 1997]; 3-(2-benzothiazolylthio)-1-propanesulfonic acid (binds to the dimer interface of the enzyme and thereby abolishes its function with a high level of selectivity) [Tellez-Valencia 2004]; 2,2'-methylenebis(1,3-benzothiazole) (40% inactivation at 0.05 mM, irreversible) [Olivares-Illana 2006]; 6,6'-bi-1,3-benzothiazole-2,2'-diamine (91% inactivation at 0.05 mM, irreversible. Not inhibitory on human, yeast, chicken, Plasmodium falciparum, and Entamoeba histolytica enzyme) [Olivares-Illana 2006]; methylmethane thiosulfonate (modification at C15 in the dimer interface, inducing abolition of catalysis and structural changes. Susceptibility of Trypanosoma cruzi enzyme to modification of C15 is nearly 100fold higher than susceptibility of C15 of Trypanosoma brucei) [Zomosa-Signoret 2007]; butylbrevifolin carboxylate [Gayosso-De-Lucio 2009]; ethylbrevifolin carboxylate [Gayosso-De-Lucio 2009]; methylbrevifolin carboxylate (molecular docking simulations and enzyme binding structure, and inhibition kinetics, overview) [Gayosso-De-Lucio 2009]; brevifolin carboxylate derivatives isolated from Geranium bellum selectively inactivate the enzyme partially, no inhibition by methyl tri-O-methylbrevifolin carboxylate [Gayosso-De-Lucio 2009]; bromohydroxyacetone phosphate (suicide inhibitor) [Wierenga 2010]; DL-glycidol phosphate (suicide inhibitor) [Wierenga 2010]; (1Z,2Z)-N,N'-dihydroxy-4-methylcyclohexa-3,5-diene-1,2-diimine [Alvarez 2010]; (2E)-2-[(4-methyl-5-oxido-1,2,5-oxadiazol-3-yl)methylidene]hydrazinecarbothioamide [Alvarez 2010]; (2E)-2-[(5-nitrofuran-2-yl)methylidene]hydrazinecarbothioamide (irreversible inhibitor) [Alvarez 2010]; (2E)-2-[2-[(3-oxido-2,1,3-benzoxadiazol-5-yl)methoxy]benzylidene]-N-(prop-2-en-1-yl)hydrazinecarbothioamide (irreversible inhibitor) [Alvarez 2010]; (2E)-N-(naphthalen-2-yl)-2-[(2E)-3-(5-nitrofuran-2-yl)prop-2-en-1-ylidene]hydrazinecarboxamide (irreversible inhibitor) [Alvarez 2010]; (2E)-N-[2-(3,4-dimethoxyphenyl)ethyl]-2-[(5-nitrofuran-2-yl)methylidene]hydrazinecarboxamide (irreversible inhibitor) [Alvarez 2010]; (4-methyl-1,2,3-thiadiazol-5-yl)methanol (29% inhibition at 0.4 mM) [Alvarez 2010]; 1,2,4-thiadiazole [Alvarez 2010]; 1,2,6-thiadiazine (irreversible inhibitor) [Alvarez 2010]; 1,3,4-oxathiazole [Alvarez 2010]
Inhibitors (-) in Trypanosoma cruzi: 2,6-dibenzyl-4-[(5-nitrothiophen-2-yl)methylidene]-1,2,6-thiadiazinane-3,5-dione 1,1-dioxide (irreversible inhibitor) [Alvarez 2010]; 2-phenyl-4H-chromen-4-one [Alvarez 2010]; 2-[(1E)-2-nitroprop-1-en-1-yl]thiophene [Alvarez 2010]; 2-[(3-aminophenyl)disulfanyl]aniline [Alvarez 2010]; 3,5-diphenyl-1,2,4-thiadiazole (74% inhibition at 0.4 mM) [Alvarez 2010]; 3-(4-methylphenyl)-5-[(4-methylphenyl)sulfonyl]-1,2,4-thiadiazole [Alvarez 2010]; 3-nitrobiphenyl-4-amine [Alvarez 2010]; 4-(4-nitrobenzylidene)-2,6-bis(2-phenylethyl)-1,2,6-thiadiazinane-3,5-dione 1,1-dioxide (irreversible inhibitor, 85% inhibition at 0.4 mM) [Alvarez 2010]; 4-[(5-nitrofuran-2-yl)methylidene]-4H-1,2,6-thiadiazine-3,5-diamine 1,1-dioxide (irreversible inhibitor) [Alvarez 2010]; 4-[(5-nitrothiophen-2-yl)methylidene]-2,6-bis(2-phenylethyl)-1,2,6-thiadiazinane-3,5-dione 1,1-dioxide (irreversible inhibitor) [Alvarez 2010]; 5-[(1E)-2-nitroprop-1-en-1-yl]-1,3-benzodioxole [Alvarez 2010]; 6,6'-bi-1,3-benzothiazole-2,2'-diamine [Alvarez 2010]; 6-[(E)-2-(5-nitrothiophen-2-yl)ethenyl]-2,1,3-benzoxadiazole 1-oxide (irreversible inhibitor) [Alvarez 2010]; 6-[(E)-2-[(4-fluorophenyl)sulfanyl]ethenyl]-2,1,3-benzoxadiazole 1-oxide (irreversible inhibitor) [Alvarez 2010]; 8-bromo-5,10-dioxidophenazin-2-yl chloroacetate (50% inhibition at 0.4 mM) [Alvarez 2010]; ethyl 3-(3,5-di-tert-butyl-4-hydroxyphenyl)-1,2,4-thiadiazole-5-carboxylate [Alvarez 2010]; ethyl 3-phenyl-1,2,4-thiadiazole-5-carboxylate [Alvarez 2010]; N-[(2-oxido-4-phenyl-1,2,5-oxadiazol-3-yl)methyl]naphthalen-1-amine (72% inhibition at 0.4 mM) [Alvarez 2010]; N-[(4-methyl-5-oxido-1,2,5-oxadiazol-3-yl)methyl]naphthalen-1-amine (41% inhibition at 0.4 mM) [Alvarez 2010]; phenazine 5,9-dioxide (84% inhibition at 0.4 mM) [Alvarez 2010]; 4,4'-Dithiopyridine [Garcia-Torres 2011]; 5,5'-dithiobis(2-nitrobenzoate) [Garcia-Torres 2011]; methylmethane thiosulfonate (almost complete inhibition at 0.1 mM) [Garcia-Torres 2011]; N-ethylmaleimide [Garcia-Torres 2011]; (1E,3E,6E,8E)-1,9-di(furan-2-yl)nona-1,3,6,8-tetraen-5-one (compound binds to the dimer interface and is unable to inactivate Trypanosoma brucei TIM or Homo sapiens TIM at concentrations higher than 100 microM. Compound also affects cruzipain) [Aguilera 2016]; (2E,5E)-2,5-bis[(2E)-3-(thiophen-2-yl)prop-2-en-1-ylidene]cyclopentan-1-one (compound is unable to inactivate Trypanosoma brucei TIM or Homo sapiens TIM at concentrations higher than 100 microM. Compound also affects cruzipain) [Aguilera 2016]
Inhibitors (-) in Trypanosoma cruzi: (2E,6E)-2,6-bis[(2E)-3-(furan-2-yl)prop-2-en-1-ylidene]cyclohexan-1-one (compound binds to the dimer interface and is unable to inactivate Trypanosoma brucei TIM or Homo sapiens TIM at concentrations higher than 100 microM. Compound also affects cruzipain) [Aguilera 2016]; methylmethane thiosulfonate (inactivation by sulfhydroxylation) [Diaz-Mazariegos 2018]
IC50 in Trypanosoma cruzi: 0.0066 mM for methylbrevifolin carboxylate [Gayosso-De-Lucio 2009]; 0.008 mM for ethylbrevifolin carboxylate [Gayosso-De-Lucio 2009]; 0.014 mM for butylbrevifolin carboxylate [Gayosso-De-Lucio 2009]; 0.0035 mM for 1,2,4-thiadiazole (in 100 mM triethanolamine, 10 mM EDTA, pH 7.4 and 10% of dimethyl sulfoxide, at 36°C) [Alvarez 2010]; 0.01 mM for 1,3,4-oxathiazole (in 100 mM triethanolamine, 10 mM EDTA, pH 7.4 and 10% of dimethyl sulfoxide, at 36°C) [Alvarez 2010]; 0.013 mM for 1,2,6-thiadiazine (in 100 mM triethanolamine, 10 mM EDTA, pH 7.4 and 10% of dimethyl sulfoxide, at 36°C) [Alvarez 2010]; 0.02 mM for 4-[(5-nitrofuran-2-yl)methylidene]-4H-1,2,6-thiadiazine-3,5-diamine 1,1-dioxide (in 100 mM triethanolamine, 10 mM EDTA, pH 7.4 and 10% of dimethyl sulfoxide, at 36°C) [Alvarez 2010]; 0.026 mM for phenazine 5,9-dioxide (in 100 mM triethanolamine, 10 mM EDTA, pH 7.4 and 10% of dimethyl sulfoxide, at 36°C) [Alvarez 2010]; 0.03-0.1 mM for 6-[(E)-2-(5-nitrothiophen-2-yl)ethenyl]-2,1,3-benzoxadiazole 1-oxide (in 100 mM triethanolamine, 10 mM EDTA, pH 7.4 and 10% of dimethyl sulfoxide, at 36°C) [Alvarez 2010]; 0.03-0.1 mM for (2E)-N-[2-(3,4-dimethoxyphenyl)ethyl]-2-[(5-nitrofuran-2-yl)methylidene]hydrazinecarboxamide (in 100 mM triethanolamine, 10 mM EDTA, pH 7.4 and 10% of dimethyl sulfoxide, at 36°C) [Alvarez 2010]; 0.03-0.1 mM for 2,6-dibenzyl-4-[(5-nitrothiophen-2-yl)methylidene]-1,2,6-thiadiazinane-3,5-dione 1,1-dioxide (in 100 mM triethanolamine, 10 mM EDTA, pH 7.4 and 10% of dimethyl sulfoxide, at 36°C) [Alvarez 2010]; 0.03-0.1 mM for ethyl 3-phenyl-1,2,4-thiadiazole-5-carboxylate (in 100 mM triethanolamine, 10 mM EDTA, pH 7.4 and 10% of dimethyl sulfoxide, at 36°C) [Alvarez 2010]; 0.1 mM for 6-[(E)-2-[(4-fluorophenyl)sulfanyl]ethenyl]-2,1,3-benzoxadiazole 1-oxide (IC50 about 0.1 mM, in 100 mM triethanolamine, 10 mM EDTA, pH 7.4 and 10% of dimethyl sulfoxide, at 36°C) [Alvarez 2010]; 0.1 mM for (2E)-2-[2-[(3-oxido-2,1,3-benzoxadiazol-5-yl)methoxy]benzylidene]-N-(prop-2-en-1-yl)hydrazinecarbothioamide (IC50 about 0.1 mM, in 100 mM triethanolamine, 10 mM EDTA, pH 7.4 and 10% of dimethyl sulfoxide, at 36°C) [Alvarez 2010]; 0.1 mM for 4-(4-nitrobenzylidene)-2,6-bis(2-phenylethyl)-1,2,6-thiadiazinane-3,5-dione 1,1-dioxide (IC50 about 0.1 mM, in 100 mM triethanolamine, 10 mM EDTA, pH 7.4 and 10% of dimethyl sulfoxide, at 36°C) [Alvarez 2010]; 0.1 mM for ethyl 3-(3,5-di-tert-butyl-4-hydroxyphenyl)-1,2,4-thiadiazole-5-carboxylate (IC50 about 0.1 mM, in 100 mM triethanolamine, 10 mM EDTA, pH 7.4 and 10% of dimethyl sulfoxide, at 36°C) [Alvarez 2010]
IC50 in Trypanosoma cruzi: 0.1 mM for 3-(4-methylphenyl)-5-[(4-methylphenyl)sulfonyl]-1,2,4-thiadiazole (IC50 about 0.1 mM, in 100 mM triethanolamine, 10 mM EDTA, pH 7.4 and 10% of dimethyl sulfoxide, at 36°C) [Alvarez 2010]; 0.1 mM for (2E)-N-(naphthalen-2-yl)-2-[(2E)-3-(5-nitrofuran-2-yl)prop-2-en-1-ylidene]hydrazinecarboxamide (IC50 about 0.1 mM, in 100 mM triethanolamine, 10 mM EDTA, pH 7.4 and 10% of dimethyl sulfoxide, at 36°C) [Alvarez 2010]; 0.1 mM for (2E)-2-[(5-nitrofuran-2-yl)methylidene]hydrazinecarbothioamide (IC50 about 0.1 mM, in 100 mM triethanolamine, 10 mM EDTA, pH 7.4 and 10% of dimethyl sulfoxide, at 36°C) [Alvarez 2010]; 0.1 mM for 4-[(5-nitrothiophen-2-yl)methylidene]-2,6-bis(2-phenylethyl)-1,2,6-thiadiazinane-3,5-dione 1,1-dioxide (IC50 about 0.1 mM, in 100 mM triethanolamine, 10 mM EDTA, pH 7.4 and 10% of dimethyl sulfoxide, at 36°C) [Alvarez 2010]; 0.1 mM for 3,5-diphenyl-1,2,4-thiadiazole (IC50 about 0.1 mM, in 100 mM triethanolamine, 10 mM EDTA, pH 7.4 and 10% of dimethyl sulfoxide, at 36°C) [Alvarez 2010]; 0.1 mM for 2-phenyl-4H-chromen-4-one (IC50 about 0.1 mM, in 100 mM triethanolamine, 10 mM EDTA, pH 7.4 and 10% of dimethyl sulfoxide, at 36°C) [Alvarez 2010]; 0.1 mM for (2E)-2-[(4-methyl-5-oxido-1,2,5-oxadiazol-3-yl)methylidene]hydrazinecarbothioamide (IC50 about 0.1 mM, in 100 mM triethanolamine, 10 mM EDTA, pH 7.4 and 10% of dimethyl sulfoxide, at 36°C) [Alvarez 2010]; 0.1 mM for N-[(2-oxido-4-phenyl-1,2,5-oxadiazol-3-yl)methyl]naphthalen-1-amine (IC50 about 0.1 mM, in 100 mM triethanolamine, 10 mM EDTA, pH 7.4 and 10% of dimethyl sulfoxide, at 36°C) [Alvarez 2010]; 0.1 mM for 2-[(1E)-2-nitroprop-1-en-1-yl]thiophene (IC50 about 0.1 mM, in 100 mM triethanolamine, 10 mM EDTA, pH 7.4 and 10% of dimethyl sulfoxide, at 36°C) [Alvarez 2010]; 0.1 mM for 5-[(1E)-2-nitroprop-1-en-1-yl]-1,3-benzodioxole (IC50 about 0.1 mM, in 100 mM triethanolamine, 10 mM EDTA, pH 7.4 and 10% of dimethyl sulfoxide, at 36°C) [Alvarez 2010]; 0.1 mM for (1Z,2Z)-N,N'-dihydroxy-4-methylcyclohexa-3,5-diene-1,2-diimine (IC50 about 0.1 mM, in 100 mM triethanolamine, 10 mM EDTA, pH 7.4 and 10% of dimethyl sulfoxide, at 36°C) [Alvarez 2010]; 0.1 mM for 3-nitrobiphenyl-4-amine (IC50 about 0.1 mM, in 100 mM triethanolamine, 10 mM EDTA, pH 7.4 and 10% of dimethyl sulfoxide, at 36°C) [Alvarez 2010]; 0.4 mM for 8-bromo-5,10-dioxidophenazin-2-yl chloroacetate (in 100 mM triethanolamine, 10 mM EDTA, pH 7.4 and 10% of dimethyl sulfoxide, at 36°C) [Alvarez 2010]; 0.000086 mM for (2E,6E)-2,6-bis[(2E)-3-(furan-2-yl)prop-2-en-1-ylidene]cyclohexan-1-one (pH 7.4, 25°C) [Aguilera 2016]
IC50 in Trypanosoma cruzi: 0.003 mM for (1E,3E,6E,8E)-1,9-di(furan-2-yl)nona-1,3,6,8-tetraen-5-one (pH 7.4, 25°C) [Aguilera 2016]; 0.0047 mM for (2E,5E)-2,5-bis[(2E)-3-(thiophen-2-yl)prop-2-en-1-ylidene]cyclopentan-1-one (pH 7.4, 25°C) [Aguilera 2016]
KM in Trypanosoma cruzi: 0.9 mM for D-glyceraldehyde 3-phosphate [Ostoa-Saloma 1997]; 0.28 mM for D-glyceraldehyde 3-phosphate (mutant C15A in complex with intact monomer from Trypanosoma brucei enzyme, pH 7.4, 25°C) [Zomosa-Signoret 2007]; 0.31 mM for D-glyceraldehyde 3-phosphate (in complex with monomer from Trypanosoma brucei, pH 7.4, 25°C) [Zomosa-Signoret 2007]; 0.42 mM for D-glyceraldehyde 3-phosphate (mutant C15A, pH 7.4, 25°C) [Zomosa-Signoret 2007]; 0.45 mM for D-glyceraldehyde 3-phosphate (wild-type, pH 7.4, 25°C) [Zomosa-Signoret 2007]; 0.62 mM for D-glyceraldehyde 3-phosphate (mutant C15A in complex with intact monomer from Trypanosoma brucei enzyme, after modification by methylmethane thiosulfonate, pH 7.4, 25°C) [Zomosa-Signoret 2007]; 0.69 mM for D-glyceraldehyde 3-phosphate (mutant C15A in complex with mutant E168D of Trypanosoma brucei, pH 7.4, 25°C) [Zomosa-Signoret 2007]; 0.43 mM for D-glyceraldehyde 3-phosphate (in 100 mM TEA, 10 mM EDTA, pH 7.4, at 25°C) [Garcia-Torres 2011]; 0.45 mM for D-glyceraldehyde 3-phosphate (wild-type, 25°C, pH not specified in the publication) [Rodriguez-Bolanos 2016]
kcat in Trypanosoma cruzi: 750 s-1 for D-glyceraldehyde 3-phosphate (mutant C15A in complex with mutant E168D of Trypanosoma brucei, pH 7.4, 25°C) [Zomosa-Signoret 2007]; 833 s-1 for D-glyceraldehyde 3-phosphate (mutant C15A in complex with intact monomer from Trypanosoma brucei enzyme, after modification by methylmethane thiosulfonate, pH 7.4, 25°C) [Zomosa-Signoret 2007]; 2170 s-1 for D-glyceraldehyde 3-phosphate (mutant C15A in complex with intact monomer from Trypanosoma brucei enzyme, pH 7.4, 25°C) [Zomosa-Signoret 2007]; 2670 s-1 for D-glyceraldehyde 3-phosphate (mutant C15A, pH 7.4, 25°C) [Zomosa-Signoret 2007]; 4500 s-1 for D-glyceraldehyde 3-phosphate (wild-type, pH 7.4, 25°C) [Zomosa-Signoret 2007]; 5000 s-1 for D-glyceraldehyde 3-phosphate (in complex with monomer from Trypanosoma brucei, pH 7.4, 25°C) [Zomosa-Signoret 2007]; 4500 s-1 for D-glyceraldehyde 3-phosphate (in 100 mM TEA, 10 mM EDTA, pH 7.4, at 25°C) [Garcia-Torres 2011]; 5167 s-1 for D-glyceraldehyde 3-phosphate (wild-type, 25°C, pH not specified in the publication) [Rodriguez-Bolanos 2016]
kcat/KM in Trypanosoma cruzi: 10500 mM-1 s-1 for D-glyceraldehyde 3-phosphate (in 100 mM TEA, 10 mM EDTA, pH 7.4, at 25°C) [Garcia-Torres 2011]; 11500 mM-1 s-1 for D-glyceraldehyde 3-phosphate (wild-type, 25°C, pH not specified in the publication) [Rodriguez-Bolanos 2016]
Specific activity in Trypanosoma cruzi: 3527 µmol/min/mg [Ostoa-Saloma 1997]
Localisation in Trypanosoma cruzi: glycosome [Wierenga 2010, Rodriguez-Bolanos 2016]
Variants in Trypanosoma cruzi: C15A (dimer formation of mutant protein with intact Trypanosoma brucei monomer, maximal inhibition of catalysis by mutation is 60%. Dimer formation with catalytically inert Trypanosoma brucei mutant E168D causes a drop in activity by 50%) [Zomosa-Signoret 2007]; hybrids of Trypanosoma cruzi enzyme carrying residues of the dimer interface from Trypanomsoma brucei and vice versa, and hybrids with one monomer in the enzyme dimer from Trypanosoma cruzi, and the second monomer from Trypanosoma brucei. Solvent exposure of the interfacial C15 depends predominantly on the characteristics of the adjoining monomer. Half of the activity of each monomer depends on the integrity of each of the two C15-loop3 portions of the interface [Zomosa-Signoret 2007]; construction of mutants for interconversion of the behavior of the enzymes from Trypanosoma brucei brucei and Trypanosoma cruzi. To make Trypanosoma cruzi TIM reactivate with a Trypanosoma brucei brucei TIM-like behaviour you need to mutate the following amino acids: 18, 19, 20, 22, 23 and 26, and R2: 43, 46, 48, 49, 53, 56 and 57. To make a Trypanosoma brucei brucei TIM reactivate with a Trypanosoma cruzi TIM-like behaviour you need to mutate amino acids 18, 23, 26, 32, 33 and 34, and 43, 46, 48, 49, 53, 56 and 57 [Rodriguez-Bolanos 2016]; E26D/T27L/L28F/A30S/L100A/Q115A (mutant construcuted to produce a TIM with the inactivation susceptibility pattern of Trypanosoma brucei brucei enzyme, shows a similar resistance pattern to the inactivation with methylmethane thiosulfonate as wild-type Trypanosoma brucei brucei TIM) [Diaz-Mazariegos 2018]; E26D/T27L/L28F/A30S/T32S/L100A/Q115A (mutant construcuted to produce a TIM with the inactivation susceptibility pattern of Trypanosoma brucei brucei enzyme, shows a similar resistance pattern to the inactivation with methylmethane thiosulfonate as wild-type Trypanosoma brucei brucei TIM) [Diaz-Mazariegos 2018]; E26D/T27L/L28F/L100A/Q115A (mutant construcuted to produce a TIM with the inactivation susceptibility pattern of Trypanosoma brucei brucei enzyme, shows a similar resistance pattern to the inactivation with methylmethane thiosulfonate as wild-type Trypanosoma brucei brucei TIM) [Diaz-Mazariegos 2018]; L28F/L100A/Q115A (mutant construcuted to produce a TIM with the inactivation susceptibility pattern of Trypanosoma brucei brucei enzyme. Protein is more resistant to the inactivation with methylmethane thiosulfonate as wild-type) [Diaz-Mazariegos 2018]
Variants in Trypanosoma cruzi: analysis of chimera between Trypanosoma cruzi and Trypanosoma brucei brucei enzymes. The (betaalpha)2 motif of Trypanosoma cruzi TIM inserted into Trypanosoma brucei brucei TIM increases the kinetic stability. The presence of the (betaalpha)2 motif of Trypanosoma brucei brucei TIM inserted into Trypanosoma cruzi TIM gives a chimerical protein difficult to purify in soluble form and with a significantly reduces kinetic stability [Guzman-Luna 2017]
Subunits in Trypanosoma cruzi: dimer (2 * 27244, calculation from nucleotide sequence) [Ostoa-Saloma 1997]; More reversible guanidinium hydrochloride induced equilibrium unfolding involves stable dimeric and monomeric intermediates [Chanez-Cardenas 2005]; dimer (active enzyme form) [Zarate-Perez 2009]; structure determination and analysis of the monomeric enzyme, overview [Zarate-Perez 2009]; dimer (X-ray crystallography, only the TIM dimer is fully active) [Wierenga 2010]
Molecular weight in Trypanosoma cruzi: 27244 Da (2 * 27244, calculation from nucleotide sequence) [Ostoa-Saloma 1997]; 50000 Da (gel filtration) [Ostoa-Saloma 1997]
pH optimum in Trypanosoma cruzi: 7-8.5 [Ostoa-Saloma 1997]; 7.4 (assay at) [Zarate-Perez 2009]; 8 (optimum is near pH 8.0) [Wierenga 2010]
pH range in Trypanosoma cruzi: 6-9 (pH 6.0: about 60% of maximal activity, pH 9.0: about 50% of maximal activity) [Ostoa-Saloma 1997]
Temperature optimum in Trypanosoma cruzi: 25 °C (assay at) [Zarate-Perez 2009]
Crystal structure in Trypanosoma cruzi: hanging drop vapor diffusion method, a crystal of the dimeric enzyme is soaked and diffracted in hexane and its structure solved at 2 A resolution. Its overall structure and the dimer interface are not altered by hexane [Gao 1999]; hanging drop vapour diffusion method, crystals of the enzyme in complex with one molecule of 3-(2-benzothiazolylthio)-1-propanesulfonic acid diffract to a resolution of 2 A. Unit cell dimensions: a = 42.87, b = 75.57, c = 146.45 [Tellez-Valencia 2004]; purified recombinant monomeric enzyme by sitting drop method, 0.001 ml of protein solutioncontaining 25 mg/ml protein in 20 mM Tris-HCl , pH 7.4, and 1.0 mM EDTA is mixed with 0.001 ml of reservoir solution containing 100 mM HEPES, pH 7.5, 10% PEG 6000, and 5% MPD, X-ray diffraction structure determination and analysis [Zarate-Perez 2009]; molecular docking studies with inhibitors [Aguilera 2016]
Cloning in Trypanosoma cruzi: expression of the monomeric enzyme in Escherichia coli strain BL21 (DE3) [Zarate-Perez 2009]; expressed in Escherichia coli (DE3)pLysS cells [Garcia-Torres 2011]; expression in Escherichia coli [Aguilera 2016]
Purification in Trypanosoma cruzi: recombinant monomeric enzyme from Escherichia coli strain BL21 (DE3) [Zarate-Perez 2009]; ammonium sulfate precipitation, Toyopearl column chromatography and SP-Sepharose column chromatography [Garcia-Torres 2011]
Renaturation in Trypanosoma cruzi: unfolding/refolding reactions of monomeric enzyme evaluated using the two-state model [Zarate-Perez 2009]
Application in Trypanosoma cruzi: analysis (systematic mutagenesis method to find critical residues for certain physico-chemical properties of a protein. The method is a shorter alternative to random mutagenesis, saturation mutagenesis or directed evolution to find multiple amino acids critical for certain properties of proteins) [Rodriguez-Bolanos 2016]
Names used in Trypanosoma cruzi: TcTIM [Tellez-Valencia 2004]; Triosephosphate isomerase [Zarate-Perez 2009, Gayosso-De-Lucio 2009, Wierenga 2010, Alvarez 2010, Garcia-Torres 2011]; TIM [Gayosso-De-Lucio 2009, Wierenga 2010, Alvarez 2010, Garcia-Torres 2011]

Protein in Homo sapiens: studied in [Rozacky 1971, Snyder 1975, Gracy 1975, Yuan 1979, Mande 1994, Kinoshita 2005, Wang 2008, Zhang 2009, Lee 2010, Alvarez 2010, Aguirre 2011, Jiang 2017, Gruening 2014]; multiple forms of triosephosphate isomerase are the consequence of minor post-synthetic alteration(s) of form A, three major forms: A, B, C [Eber 1980]; adult, recombinant enzyme [Liu 2006]; TPI1 (P60174) [Rodriguez-Almazan 2008, Wierenga 2010]
Natural substrates and products in Homo sapiens: enzyme may be involved in integrin alphaIIb/beta3-mediated platelet function [Liu 2006]; D-Glyceraldehyde 3-phosphate -> Glycerone phosphate [Lee 2010]
Substrates and products in Homo sapiens: D-Glyceraldehyde 3-phosphate -> Glycerone phosphate [Rozacky 1971, Snyder 1975, Eber 1980, Mande 1994, Aguirre 2011]; D-Glyceraldehyde 3-phosphate -> Glycerone phosphate (r) [Gracy 1975, Yuan 1979]; D-glyceraldehyde 3-phosphate <=> dihydroxyacetone phosphate [Wierenga 2010]; D-glyceraldehyde 3-phosphate -> dihydroxyacetone phosphate [Alvarez 2010]; D-glyceraldehyde 3-phosphate -> dihydroxyacetone 3-phosphate [Gruening 2014]
Inhibitors (-) in Homo sapiens: AsO43- (competitive) [Gracy 1975]; ATP [Gracy 1975]; Chloroacetol phosphate [Gracy 1975]; D-alpha-glycerophosphate (competitive) [Gracy 1975]; Phosphoglycolate (competitive) [Gracy 1975]; Phosphoglycolate [Eber 1980]; Phosphoglycolate (2-phosphoglycolate) [Mande 1994]; in drug-resistant SGC7901 cells induced by vincristine sulfate, triosephosphate isomerase is downregulated.The sensitivity of TPI-SGC7901/VCR cells to adriamycin, vincristine, 5-fluorouracil and cis-dichlorodiamine platinum, as well as the accumulation and retention to adriamycin, are significantly increased when compared to their control cell lines [Wang 2008]; TPI phosphorylation by cyclin A/Cdk2 kinase leads to reduced TPI activity, prevented by treatment with olomoucine, a specific inhibitor of Cdk2 [Lee 2010]; bromohydroxyacetone phosphate (suicide inhibitor) [Wierenga 2010]; DL-glycidol phosphate (suicide inhibitor) [Wierenga 2010]; 1,2,4-thiadiazole (59% inhibition at 0.1 mM) [Alvarez 2010]; not inhibited by 1,2,6-thiadiazine, phenazine 5,9-dioxide, and 1,3,4-oxathiazole [Alvarez 2010]; phosphoenolpyruvate (competitive) [Gruening 2014]
Ki in Homo sapiens: 0.2 mM for phosphoenolpyruvate (mutant I170T, pH not specified in the publication, temperature not specified in the publication) [Gruening 2014]; 0.23 mM for phosphoenolpyruvate (wild-type, pH not specified in the publication, temperature not specified in the publication) [Gruening 2014]; 0.5 mM for phosphoenolpyruvate (mutant I170V, pH not specified in the publication, temperature not specified in the publication) [Gruening 2014]
IC50 in Homo sapiens: 0.154 mM for phosphoenolpyruvate (mutant I170T, pH not specified in the publication, temperature not specified in the publication) [Gruening 2014]; 0.193 mM for phosphoenolpyruvate (mutant I170V, pH not specified in the publication, temperature not specified in the publication) [Gruening 2014]; 0.57 mM for phosphoenolpyruvate (wild-type, pH not specified in the publication, temperature not specified in the publication) [Gruening 2014]
KM in Homo sapiens: 0.4 mM for D-glyceraldehyde 3-phosphate [Snyder 1975]; 0.59 mM for glycerone phosphate [Snyder 1975]; 0.34 mM for D-glyceraldehyde 3-phosphate (enzyme form I) [Gracy 1975]; 0.43 mM for D-glyceraldehyde 3-phosphate (enzyme form II) [Gracy 1975]; 0.55 mM for D-glyceraldehyde 3-phosphate (enzyme form III) [Gracy 1975]; 0.69 mM for glycerone phosphate (enzyme form III) [Gracy 1975]; 0.82 mM for glycerone phosphate (enzyme form II) [Gracy 1975]; 1.5 mM for glycerone phosphate (enzyme form I) [Gracy 1975]; 0.25 mM for D-glyceraldehyde 3-phosphate (isoenzyme A) [Yuan 1979]; 0.26 mM for glycerone phosphate (isoenzyme B) [Yuan 1979]; 0.33 mM for D-glyceraldehyde 3-phosphate (isoenzyme B) [Yuan 1979]; 0.37 mM for glycerone phosphate (isoenzyme A) [Yuan 1979]; 0.2 mM for D-glyceraldehyde 3-phosphate (active form P2 of TIM, at 25°C, pH 7.4) [Aguirre 2011]; 0.3 mM for D-glyceraldehyde 3-phosphate (active form P1 of TIM, at 25°C, pH 7.4) [Aguirre 2011]; 0.303 mM for D-glyceraldehyde 3-phosphate (mutant I170T, pH not specified in the publication, temperature not specified in the publication) [Gruening 2014]; 0.687 mM for D-glyceraldehyde 3-phosphate (mutant I170V, pH not specified in the publication, temperature not specified in the publication) [Gruening 2014]; 1.373 mM for D-glyceraldehyde 3-phosphate (wild-type, pH not specified in the publication, temperature not specified in the publication) [Gruening 2014]
Specific activity in Homo sapiens: 8060 µmol/min/mg [Rozacky 1971]; 2397 µmol/min/mg [Snyder 1975]; 10240 µmol/min/mg [Gracy 1975]; 5360 µmol/min/mg (isoenzyme A) [Yuan 1979]; 6900 µmol/min/mg (isoenzyme B) [Yuan 1979]
Function in Homo sapiens: metabolism (the enzyme is involved in glycolysis) [Lee 2010]; malfunction (TIM deficiency is the only human glycolytic deficiency disease which is lethal, usually in early childhood. The disease symptoms concern hemolytic anemia but also neurological disorders) [Wierenga 2010]; physiological function (forced expression of TPI1 in hepatocellular carcinoma cells inhibits cell growth, migration, and invasion in vitro. Knockdown of TPI1 by shRNA promotes cell growth, migration and invasion. Overexpression of TPI1 leads to slowed tumor growth and decreased tumor weight in vivo. Cell cycle arrest is induced by TPI1 overexpression) [Jiang 2017]; physiological function (transgenic yeast cells expressing mutations I170V or I170T accumulate greater levels of pentose phosphate pathway intermediates and have altered stress resistance, mimicking the activation of the pyruvate kinase-TPI feedback loop. Glycolytic regulation requires direct catalytic inhibition of TPI by the pyruvate kinase substrate phosphoenolpyruvate) [Gruening 2014]
Expression in Homo sapiens: up-regulated (the enzyme expression is upregulated in lung squamous cell carcinoma) [Zhang 2009]
Localisation in Homo sapiens: extracellular (serum) [Zhang 2009]; cytosol [Wierenga 2010]
Source tissue in Homo sapiens: erythrocyte [Rozacky 1971, Gracy 1975]; liver [Snyder 1975]; muscle (skeletal) [Gracy 1975, Eber 1980]; muscle (cardiac) [Gracy 1975]; isoenzyme B is found in most differentiated tissues, isoenzyme A is found in lymphoblasts, fibroblasts, and certain neoplastic tissues. The two isoenzymes are the result of two independent cistrons [Yuan 1979]; placenta [Yuan 1979]; blood platelet [Liu 2006]; brain [Liu 2006]; SGC-7901 cell (gastric cancer cell) [Wang 2008]; the enzyme expression is upregulated in lung squamous cell carcinoma, correlated with peroxiredoxin 6 upregulation, overview [Zhang 2009]; serum [Zhang 2009]; HeLa cell [Lee 2010]; HEP-3B cell [Jiang 2017]; Huh-7 cell [Jiang 2017]; YY-8103 cell [Jiang 2017]
Post-translational modification in Homo sapiens: phosphoprotein (TPI is a direct substrate of cyclin-dependent protein kinase 2, Cdk2, during etoposide-induced apoptosis, analysis by MALDI-TOF peptide finger printing. Phosphorylation of the recombinant TPI by recombinant cyclin A/Cdk2 kinase leading to reduced TPI activity, protection by olomoucine, a specific inhibitor of Cdk2) [Lee 2010]
Variants in Homo sapiens: E104D (mutation involved in human triosephosphate isomerase defiecency autosomal disease. Mutant exhibits normal catalytic activity but shows impairments in the formation of active dimers and low thermostability. E104A is part of a conserved cluster of 10 residues, 5 from each subunit. This cluster forms a cavity that possesses an elaborate conserved network of buried water molecules that bridge the two subunits. In the E104D mutant, a disruption of contacts of the amino acid side chains in the conserved cluster leads to a perturbation of the water network in which the water-protein and water-water interactions that join the two monomers are significantly weakened and diminished) [Rodriguez-Almazan 2008]; E104D (in patients homozygous for this mutation, only 2-20% of TIM catalytic activity is left) [Wierenga 2010]; I170V (the mutation is asociated with a mild form of TIM deficiency) [Wierenga 2010]; I170T (13% residual activity) [Gruening 2014]; I170V (5.9% residual activity) [Gruening 2014]; K13R (mutant is catalytically inactive and largely unstable) [Gruening 2014]

References:
[Rozacky 1971] Rozacky, E.E.; Sawyer, T.H.; Barton, R.A.; Gracy, R.W. Studies on human triosephosphate isomerase. I. Isolation and properties of the enzyme from erythrocytes (1971), Arch. Biochem. Biophys., 146, 312-320.
[Snyder 1975] Snyder, R.; Lee, E.W. Triosephosphate isomerase from human and horse liver (1975), Methods Enzymol., 41B, 430-434.
[Gracy 1975] Gracy, R.W. Triosephosphate isomerase from human erythrocytes (1975), Methods Enzymol., 41B, 442-447.
[Yuan 1979] Yuan, P.M.; Dewan, R.N.; Zaun, M.; Thompson, R.E.; Gracy, R.W. Isolation and characterization of triosephosphate isomerase isozymes from human placenta (1979), Arch. Biochem. Biophys., 198, 42-52.
[Eber 1980] Eber, S.W.; Krietsch, W.K.G. The isolation and characterization of the multiple forms of human skeletal muscle triosephosphate isomerase (1980), Biochim. Biophys. Acta, 614, 173-184.
[Ostoa-Saloma 1997] Ostoa-Saloma, P.; Garza-Ramos, G.; Ramirez, J.; Becker, I.; Berzunza, M.; Landa, A.; Gomez-Puyou, A.; Tuena de Gomez-Puyou, M.; Perez-Montfort, R. Cloning, expression, purification and characterization of triosephosphate isomerase from Trypanosoma cruzi (1997), Eur. J. Biochem., 244, 700-705.
[Mande 1994] Mande, S.C.; Mainfroid, V.; Kalk, K.H.; Goraj, K.; Martial, J.A.; Hol, W.G. Crystal structure of recombinant human triosephosphate isomerase at 2.8 A resolution. Triosephosphate isomerase-related human genetic disorders and comparison with the trypanosomal enzyme (1994), Protein Sci., 3, 810-821.
[Gao 1999] Gao, X.G.; Maldonado, E.; Perez-Montfort, R.; Garza-Ramos, G.; de Gomez-Puyou, M.T.; Gomez-Puyou, A.; Rodriguez-Romero, A. Crystal structure of triosephosphate isomerase from Trypanosoma cruzi in hexane (1999), Proc. Natl. Acad. Sci. USA, 96, 10062-10067.
[Kinoshita 2005] Kinoshita, T.; Maruki, R.; Warizaya, M.; Nakajima, H.; Nishimura, S. Structure of a high-resolution crystal form of human triosephosphate isomerase: Improvement of crystals using the gel-tube method (2005), Acta Crystallogr. Sect. F, F61, 346-349.
[Chanez-Cardenas 2005] Chanez-Cardenas, M.E.; Perez-Hernandez, G.; Sanchez-Rebollar, B.G.; Costas, M.; Vazquez-Contreras, E. Reversible equilibrium unfolding of triosephosphate isomerase from Trypanosoma cruzi in guanidinium hydrochloride involves stable dimeric and monomeric intermediates (2005), Biochemistry, 44, 10883-10892.
[Tellez-Valencia 2004] Tellez-Valencia, A.; Olivares-Illana, V.; Hernandez-Santoyo, A.; Perez-Montfort, R.; Costas, M.; Rodriguez-Romero, A.; Lopez-Calahorra, F.; Tuena De Gomez-Puyou, M.; Gomez-Puyou, A. Inactivation of triosephosphate isomerase from Trypanosoma cruzi by an agent that perturbs its dimer interface (2004), J. Mol. Biol., 341, 1355-1365.
[Liu 2006] Liu, Q.Y.; Corjay, M.; Feuerstein, G.Z.; Nambi, P. Identification and characterization of triosephosphate isomerase that specifically interacts with the integrin alphaIIb cytoplasmic domain (2006), Biochem. Pharmacol., 72, 551-557.
[Olivares-Illana 2006] Olivares-Illana, V.; Perez-Montfort, R.; Lopez-Calahorra, F.; Costas, M.; Rodriguez-Romero, A.; Tuena de Gomez-Puyou, M.; Gomez Puyou, A. Structural differences in triosephosphate isomerase from different species and discovery of a multitrypanosomatid inhibitor (2006), Biochemistry, 45, 2556-2560.
[Zomosa-Signoret 2007] Zomosa-Signoret, V.; Aguirre-Lopez, B.; Hernandez-Alcantara, G.; Perez-Montfort, R.; Tuena de Gomez-Puyou, M.; Gomez-Puyou, A. Crosstalk between the subunits of the homodimeric enzyme triosephosphate isomerase (2007), Proteins Struct. Funct. Bioinform., 67, 75-83.
[Rodriguez-Almazan 2008] Rodriguez-Almazan, C.; Arreola, R.; Rodriguez-Larrea, D.; Aguirre-Lopez, B.; de Gomez-Puyou, M.T.; Perez-Montfort, R.; Costas, M.; Gomez-Puyou, A.; Torres-Larios, A. Structural basis of human triosephosphate isomerase deficiency: mutation E104D is related to alterations of a conserved water network at the dimer interface (2008), J. Biol. Chem., 283, 23254-23263.
[Wang 2008] Wang, X.; Lu, Y.; Yang, J.; Shi, Y.; Lan, M.; Liu, Z.; Zhai, H.; Fan, D. Identification of triosephosphate isomerase as an anti-drug resistance agent in human gastric cancer cells using functional proteomic analysis (2008), J. Cancer Res. Clin. Oncol., 134, 995-1003.
[Zarate-Perez 2009] Zarate-Perez, F.; Chanez-Cardenas, M.E.; Arreola, R.; Torres-Larios, A.; Vazquez-Contreras, E. Different catalytic properties of two highly homologous triosephosphate isomerase monomers (2009), Biochem. Biophys. Res. Commun., 382, 626-630.
[Gayosso-De-Lucio 2009] Gayosso-De-Lucio, J.; Torres-Valencia, M.; Rojo-Dominguez, A.; Najera-Pena, H.; Aguirre-Lopez, B.; Salas-Pacheco, J.; Avitia-Dominguez, C.; Tellez-Valencia, A. Selective inactivation of triosephosphate isomerase from Trypanosoma cruzi by brevifolin carboxylate derivatives isolated from Geranium bellum Rose (2009), Bioorg. Med. Chem. Lett., 19, 5936-5939.
[Zhang 2009] Zhang, X.Z.; Xiao, Z.F.; Li, C.; Xiao, Z.Q.; Yang, F.; Li, D.J.; Li, M.Y.; Li, F.; Chen, Z.C. Triosephosphate isomerase and peroxiredoxin 6, two novel serum markers for human lung squamous cell carcinoma (2009), Cancer Sci., 100, 2396-2401.
[Lee 2010] Lee, W.H.; Choi, J.S.; Byun, M.R.; Koo, K.T.; Shin, S.; Lee, S.K.; Surh, Y.J. Functional inactivation of triosephosphate isomerase through phosphorylation during etoposide-induced apoptosis in HeLa cells: Potential role of Cdk2 (2010), Toxicology, 278, 224-228.
[Wierenga 2010] Wierenga, R.K.; Kapetaniou, E.G.; Venkatesan, R. Triosephosphate isomerase: a highly evolved biocatalyst (2010), Cell. Mol. Life Sci., 67, 3961-3982.
[Alvarez 2010] Alvarez, G.; Aguirre-Lopez, B.; Varela, J.; Cabrera, M.; Merlino, A.; Lopez, G.V.; Lavaggi, M.L.; Porcal, W.; Di Maio, R.; Gonzalez, M.; Cerecetto, H.; Cabrera, N.; Perez-Montfort, R.; de Gomez-Puyou, M.T.; Gomez-Puyou, A. Massive screening yields novel and selective Trypanosoma cruzi triosephosphate isomerase dimer-interface-irreversible inhibitors with anti-trypanosomal activity (2010), Eur. J. Med. Chem., 45, 5767-5772.
[Aguirre 2011] Aguirre, B.; Costas, M.; Cabrera, N.; Mendoza-Hernandez, G.; Helseth, D.L.; Fernandez, P.; Tuena de Gomez-Puyou, M.; Perez-Montfort, R.; Torres-Larios, A.; Gomez Puyou, A. A Ribosomal misincorporation of Lys for Arg in human triosephosphate isomerase expressed in Escherichia coli gives rise to two protein populations (2011), PLoS ONE, 6, e21035.
[Garcia-Torres 2011] Garcia-Torres, I.; Cabrera, N.; Torres-Larios, A.; Rodriguez-Bolanos, M.; Diaz-Mazariegos, S.; Gomez-Puyou, A.; Perez-Montfort, R. Identification of amino acids that account for long-range interactions in two triosephosphate isomerases from pathogenic trypanosomes (2011), PLoS ONE, 6, e18791.
[Jiang 2017] Jiang, H.; Ma, N.; Shang, Y.; Zhou, W.; Chen, T.; Guan, D.; Li, J.; Wang, J.; Zhang, E.; Feng, Y.; Yin, F.; Yuan, Y.; Fang, Y.; Qiu, L.; Xie, D.; Wei, D. Triosephosphate isomerase 1 suppresses growth, migration and invasion of hepatocellular carcinoma cells (2017), Biochem. Biophys. Res. Commun., 482, 1048-1053 .
[Aguilera 2016] Aguilera, E.; Varela, J.; Birriel, E.; Serna, E.; Torres, S.; Yaluff, G.; de Bilbao, N.; Aguirre-Lopez, B.; Cabrera, N.; Diaz Mazariegos, S.; de Gomez-Puyou, M.; Gomez-Puyou, A.; Perez-Montfort, R.; Minini, L.; Merlino, A.; Cerecetto, H.; Gonzalez, M.; Alvarez, G. Potent and selective inhibitors of Trypanosoma cruzi triosephosphate isomerase with concomitant inhibition of cruzipain Inhibition of parasite growth through multitarget activity (2016), ChemMedChem, 17, 1328-1338 .
[Gruening 2014] Gruening, N.M.; Du, D.; Keller, M.A.; Luisi, B.F.; Ralser, M. Inhibition of triosephosphate isomerase by phosphoenolpyruvate in the feedback-regulation of glycolysis (2014), Open biology, 4, 130232 .
[Rodriguez-Bolanos 2016] Rodriguez-Bolanos, M.; Cabrera, N.; Perez-Montfort, R. Identification of the critical residues responsible for differential reactivation of the triosephosphate isomerases of two trypanosomes (2016), Open biology, 6, 160161 .
[Diaz-Mazariegos 2018] Diaz-Mazariegos, S.; Cabrera, N.; Perez-Montfort, R. Three unrelated and unexpected amino acids determine the susceptibility of the interface cysteine to a sulfhydryl reagent in the triosephosphate isomerases of two trypanosomes (2018), PLoS ONE, 13, e0189525 .
[Guzman-Luna 2017] Guzman-Luna, V.; Quezada, A.G.; Diaz-Salazar, A.J.; Cabrera, N.; Perez-Montfort, R.; Costas, M. The effect of specific proline residues on the kinetic stability of the triosephosphate isomerases of two trypanosomes (2017), Proteins, 85, 571-579 .